Organism: Staphylococcus aureus (strain JH9)

Member: Processive diacylglycerol beta-glucosyltransferase, gene ugtP (SaurJH9_1015), UniProt A5IRJ3, EC 2.4.1.315
  a 1,2-diacyl-3-O-(beta-D-glucopyranosyl)-sn-glycerol + UDP-alpha-D-glucose = a 1,2-diacyl-3-O-(beta-D-Glc-(1->6)-beta-D-Glc)-sn-glycerol + UDP + H(+) [RHEA:39031]
  a 1,2-diacyl-sn-glycerol + UDP-alpha-D-glucose = a 1,2-diacyl-3-O-(beta-D-glucopyranosyl)-sn-glycerol + UDP + H(+) [RHEA:17285]
  Location: Cell membrane
  Evidence for the pathway: by sequence model

Pathway: diglucosyl-diacylglycerol biosynthesis (glycolipid metabolism) in Staphylococcus aureus (strain JH9).
